arsenic acid
Homo sapiens, Comparative Toxicogenomics Database, MeSH C025657

Arsenic acid results in increased activity of protein:
- MAP2K1, MAP2K2, MAPK1, MAPK3 (PMID 14674888)

Arsenic acid results in decreased expression of mRNA:
- DPP4, SI, VIL1 (PMID 29355690)

Arsenic acid results in increased phosphorylation of protein:
- EGFR, SHC1 (PMID 14674888)

Arsenic acid results in increased secretion of protein:
- CXCL8 (PMID 29355690)

Arsenic acid results in increased expression of mRNA:
- MYC (PMID 29355690)

Interactions in context:
- ABCC1 protein results in decreased susceptibility to arsenic acid (PMID 29752257, 7954421)
- ABCC1 results in decreased susceptibility to arsenic acid (PMID 21918036)
- [sodium arsenate results in increased abundance of arsenic acid] which results in increased expression of ADM mRNA (PMID 38630284)
- AIFM1 protein inhibits the reaction [arsenic acid results in decreased reduction of Glutathione] (PMID 15316071)
- AIFM1 protein promotes the reaction [arsenic acid results in decreased reduction of Adenine Nucleotides] (PMID 15316071)
- [sodium arsenate results in increased abundance of arsenic acid] which results in increased expression of AKR1C3 mRNA (PMID 38630284)
- [arsenite co-treated with arsenic acid co-treated with Cacodylic Acid co-treated with arsenobetaine] results in decreased expression of AKT1 mRNA (PMID 39798443)
- [sodium arsenate results in increased abundance of arsenic acid] which results in decreased expression of AQP3 mRNA (PMID 38630284)
- AQP9 protein results in increased transport of arsenic acid (PMID 38630284)
- [sodium arsenate results in increased abundance of arsenic acid] which results in increased expression of AQP9 mRNA (PMID 38630284)
- [sodium arsenate results in increased abundance of arsenic acid] which results in increased expression of ATF3 mRNA (PMID 38630284)
- [sodium arsenate results in increased abundance of arsenic acid] which results in increased expression of ATF3 protein (PMID 38630284)
- [arsenite co-treated with arsenic acid co-treated with Cacodylic Acid co-treated with arsenobetaine] results in increased expression of BAX mRNA (PMID 39798443)
- [arsenite co-treated with arsenic acid co-treated with Cacodylic Acid co-treated with arsenobetaine] results in decreased expression of BCL2 mRNA (PMID 39798443)
- [arsenite co-treated with arsenic acid co-treated with Cacodylic Acid co-treated with arsenobetaine] results in increased expression of CASP3 mRNA (PMID 39798443)
- [sodium arsenate results in increased abundance of arsenic acid] which results in increased cleavage of CASP3 protein (PMID 38630284)
- [arsenite co-treated with arsenic acid co-treated with Cacodylic Acid co-treated with arsenobetaine] results in increased expression of CASP9 mRNA (PMID 39798443)
- [arsenite co-treated with arsenic acid co-treated with Cacodylic Acid co-treated with arsenobetaine] results in decreased activity of CAT protein (PMID 39798443)
- [sodium arsenate results in increased abundance of arsenic acid] which results in decreased expression of CCDC88C mRNA (PMID 38630284)
- [sodium arsenate results in increased abundance of arsenic acid] which results in increased expression of CHAC1 mRNA (PMID 38630284)
- [sodium arsenate results in increased abundance of arsenic acid] which results in increased expression of CITED2 mRNA (PMID 38630284)
- [sodium arsenate results in increased abundance of arsenic acid] which results in decreased expression of CLCA4 mRNA (PMID 38630284)
- [sodium arsenate results in increased abundance of arsenic acid] which results in increased expression of DDIT3 protein (PMID 38630284)
- [sodium arsenate results in increased abundance of arsenic acid] which results in decreased expression of DHRS11 mRNA (PMID 38630284)
- [sodium arsenate results in increased abundance of arsenic acid] which results in increased expression of DUSP1 mRNA (PMID 38630284)
- EGFR protein affects the reaction [arsenic acid results in increased activity of MAPK1 protein] (PMID 14674888)
- EGFR protein affects the reaction [arsenic acid results in increased activity of MAPK3 protein] (PMID 14674888)
- [sodium arsenate results in increased abundance of arsenic acid] which results in increased expression of FADS3 mRNA (PMID 38630284)
- [sodium arsenate results in increased abundance of arsenic acid] which results in increased expression of FTL mRNA (PMID 38630284)
- [sodium arsenate results in increased abundance of arsenic acid] which results in decreased expression of GPR141 mRNA (PMID 38630284)
- arsenic acid promotes the reaction [SHC1 protein binds to GRB2 protein] (PMID 14674888)
- GSTO1 protein results in increased reduction of arsenic acid (PMID 16930657)
- [sodium arsenate results in increased abundance of arsenic acid] which results in increased expression of JMY mRNA (PMID 38630284)
- RTKI cpd inhibits the reaction [arsenic acid results in increased activity of MAPK1 protein] (PMID 14674888)
- Suramin inhibits the reaction [arsenic acid results in increased activity of MAPK1 protein] (PMID 14674888)
- RTKI cpd inhibits the reaction [arsenic acid results in increased activity of MAPK3 protein] (PMID 14674888)
- Suramin inhibits the reaction [arsenic acid results in increased activity of MAPK3 protein] (PMID 14674888)
- [arsenite co-treated with arsenic acid co-treated with Cacodylic Acid co-treated with arsenobetaine] results in decreased expression of MTOR mRNA (PMID 39798443)
- [sodium arsenate results in increased abundance of arsenic acid] which results in decreased expression of MYB mRNA (PMID 38630284)
- [sodium arsenate results in increased abundance of arsenic acid] which results in decreased expression of NAA80 mRNA (PMID 38630284)
- [sodium arsenate results in increased abundance of arsenic acid] which results in increased expression of NCF2 mRNA (PMID 38630284)
- [sodium arsenate results in increased abundance of arsenic acid] which results in decreased expression of P2RY2 mRNA (PMID 38630284)
- PAPSS1 protein binds to and affects the metabolism of arsenic acid (PMID 15065880)
- [sodium arsenate results in increased abundance of arsenic acid] which results in decreased expression of PIGR mRNA (PMID 38630284)
- [arsenite co-treated with arsenic acid co-treated with Cacodylic Acid co-treated with arsenobetaine] results in decreased expression of PIK3CA mRNA (PMID 39798443)
- PNP protein results in increased metabolism of arsenic acid (PMID 12928150)
- [PNP protein results in increased metabolism of arsenic acid] which results in increased chemical synthesis of arsenite (PMID 12928150)
- PNP protein results in increased reduction of arsenic acid (PMID 15929903)
- [sodium arsenate results in increased abundance of arsenic acid] which results in decreased expression of PPP1R12B mRNA (PMID 38630284)
- [sodium arsenate results in increased abundance of arsenic acid] which results in decreased expression of RAPGEFL1 mRNA (PMID 38630284)
- [sodium arsenate results in increased abundance of arsenic acid] which results in decreased expression of RFXAP mRNA (PMID 38630284)
- [sodium arsenate results in increased abundance of arsenic acid] which results in decreased expression of SLC2A5 mRNA (PMID 38630284)
- SLCO1B1 protein results in increased import of arsenic acid (PMID 16479312)
- [sodium arsenate results in increased abundance of arsenic acid] which results in decreased expression of SREBF1 mRNA (PMID 38630284)
- [sodium arsenate results in increased abundance of arsenic acid] which results in decreased expression of THBS2 mRNA (PMID 38630284)
- [sodium arsenate results in increased abundance of arsenic acid] which results in decreased expression of ZMYM3 mRNA (PMID 38630284)

Effects on cell and tissue processes:
- [arsenite co-treated with arsenic acid co-treated with Cacodylic Acid co-treated with arsenobetaine] results in decreased catalase activity, in Caco-2 Cells (PMID 39798443)
- [[arsenite co-treated with arsenic acid co-treated with Cacodylic Acid co-treated with arsenobetaine] results in decreased catalase activity] which results in decreased activity of CAT protein, in Caco-2 Cells (PMID 39798443)
- [arsenite co-treated with arsenic acid co-treated with Cacodylic Acid co-treated with arsenobetaine] results in decreased cellular metabolic process, in Caco-2 Cells (PMID 39798443)
- [sodium arsenate results in increased abundance of arsenic acid] which results in decreased cellular metabolic process, in Urinary Bladder, Epithelial Cells, Cell Line, Transformed (PMID 38630284)
- [[Proanthocyanidins affects cellular response to arsenic-containing substance] which affects the metabolism of Arsenic Trioxide] which results in increased abundance of arsenic acid, in Hepatocytes, Cell Line (PMID 31355259)
- arsenic acid results in decreased colon epithelial cell migration, in Caco-2 Cells (PMID 29355690)
- arsenic acid affects glucose metabolic process, in Hep G2 Cells (PMID 31935557)
- [arsenic acid affects glucose metabolic process] which results in decreased abundance of Glucose, in Hep G2 Cells (PMID 31935557)
- [arsenite co-treated with arsenic acid co-treated with Cacodylic Acid co-treated with arsenobetaine] results in decreased glutathione peroxidase activity, in Caco-2 Cells (PMID 39798443)
- arsenic acid results in decreased intestinal epithelial cell differentiation, in Caco-2 Cells (PMID 29355690)
- arsenic acid results in decreased intestinal epithelial structure maintenance, in Caco-2 Cells (PMID 29355690)
- [arsenite co-treated with arsenic acid co-treated with Cacodylic Acid co-treated with arsenobetaine] results in increased lactate dehydrogenase activity, in Caco-2 Cells, Extracellular Fluid (PMID 39798443)
- [arsenite co-treated with arsenic acid co-treated with Cacodylic Acid co-treated with arsenobetaine] results in increased lipid oxidation, in Caco-2 Cells (PMID 39798443)
- [[arsenite co-treated with arsenic acid co-treated with Cacodylic Acid co-treated with arsenobetaine] results in increased lipid oxidation] which results in increased abundance of Malondialdehyde, in Caco-2 Cells (PMID 39798443)
- arsenic acid results in decreased microvillus organization, in Caco-2 Cells (PMID 29355690)
- arsenic acid inhibits the reaction [Lithium results in increased phosphate ion transmembrane transport], in Erythrocytes (PMID 12672655)
- arsenic acid results in increased positive regulation of cell death, in HEK293 Cells (PMID 16479312)
- Rifampin inhibits the reaction [arsenic acid results in increased positive regulation of cell death], in HEK293 Cells (PMID 16479312)
- SLCO1B1 protein promotes the reaction [arsenic acid results in increased positive regulation of cell death], in HEK293 Cells (PMID 16479312)
- Taurocholic Acid inhibits the reaction [arsenic acid results in increased positive regulation of cell death], in HEK293 Cells (PMID 16479312)
- arsenic acid results in increased positive regulation of G1/S transition of mitotic cell cycle, in Caco-2 Cells (PMID 29355690)
- arsenic acid results in increased positive regulation of inflammatory response, in Caco-2 Cells (PMID 29355690)
- [sodium arsenate results in increased abundance of arsenic acid] which results in increased reactive oxygen species metabolic process, in Urinary Bladder, Epithelial Cells, Cell Line, Transformed (PMID 38630284)
- [[sodium arsenate results in increased abundance of arsenic acid] which results in increased reactive oxygen species metabolic process] which results in increased abundance of Reactive Oxygen Species, in Urinary Bladder, Epithelial Cells, Cell Line, Transformed (PMID 38630284)
- Acetylcysteine inhibits the reaction [arsenic acid results in increased stress granule assembly], in HeLa Cells (PMID 15316071)
- AIFM1 protein inhibits the reaction [arsenic acid results in increased stress granule assembly], in HeLa Cells (PMID 15316071)
- arsenic acid results in increased stress granule assembly, in HeLa Cells (PMID 15316071)
- Glutathione inhibits the reaction [arsenic acid results in increased stress granule assembly], in HeLa Cells (PMID 15316071)
- arsenic acid results in decreased superoxide dismutase activity, in Hep G2 Cells (PMID 31935557)
- [arsenite co-treated with arsenic acid co-treated with Cacodylic Acid co-treated with arsenobetaine] results in decreased superoxide dismutase activity, in Caco-2 Cells (PMID 39798443)
- arsenic acid results in increased transepithelial transport, in Caco-2 Cells (PMID 29355690)
